MNXR143931: reaction in the MetaNetX namespace

Reaction: S-adenosyl-L-homocysteine + (S)-norlaudanine + H(+) = S-adenosyl-L-methionine + (S)-norreticuline
Mass and charge balanced.
Compounds:
- S-adenosyl-L-homocysteine (MNXM1102167; chebi:57856), C14H20N6O5S, charge 0, SMILES NC1=NC=NC2=C1N=CN2[C@@H]1O[C@H](CSCC[C@H]([NH3+])C(=O)[O-])[C@@H](O)[C@H]1O
- (S)-norlaudanine (MNXM147655; metacycM:CPD-15801), C19H24NO4, charge 1, SMILES COC1=CC(C[C@@H]2[NH2+]CCC3=C2C=C(OC)C(OC)=C3)=CC=C1O
- H(+) (MNXM1; mnx:PROTON), H, charge 1, SMILES [H+]
- S-adenosyl-L-methionine (MNXM1363767; chebi:59789), C15H23N6O5S, charge 1, SMILES C[S+](CC[C@H]([NH3+])C(=O)[O-])C[C@H]1O[C@@H](N2C=NC3=C2N=CN=C3N)[C@H](O)[C@@H]1O
- (S)-norreticuline (MNXM1371622; chebi:143273), C18H22NO4, charge 1, SMILES COC1=CC2=C(C=C1O)[C@H](CC1=CC(O)=C(OC)C=C1)[NH2+]CC2
EC numbers: 2.1.1

The same reaction in each source database:
- MetaCyc RXN-14869: S-adenosyl-L-methionine + (S)-norreticuline => (S)-norlaudanine + S-adenosyl-L-homocysteine + H+
- ModelSEED rxn44216: S-Adenosyl-L-methionine + (S)-Nororientaline = S-Adenosyl-homocysteine + H+ + (S)-norlaudanine
